Measured equilibrium constants and enthalpies of enzyme-catalysed reactions
ATP(aq) + UDP(aq) = ADP(aq) + UTP(aq)
  Kirkland R.J.A.; Turner J.F.; Biochem. J.; 72 716 (1959). Method: paper chromatography and spectrophotometry. Buffer: Tris (0.050 mol dm-3) + HCl.
  - K' 0.91, T 303.15 K, pH 8, rating B
ATP(aq) + UDP(aq) = ADP(aq) + UTP(aq)
  Garces E.; Cleland W.W.; Biochemistry; 2 633 (1969). Method: radioactivity and chromatography. Buffer: triethanolamine acetate (0.1 mol dm-3).
  - K' 1.28, T 303.15 K, pH 8, rating B
UTP(aq) + UMP(aq) = 2 UDP(aq)
  Lieberman I.; Kornberg A.; Simms E.S.; J. Biol. Chem.; 215 429 (1955). Method: chromatography. Buffer: glycylglycine (0.067 mol dm-3).
  - K' 0.94, T 309.15 K, pH 7.5, rating B

Thermodynamics of the reactions of nucleoside-phosphate kinase (EC 2.7.4.4), NIST TECRDB.